Relations of Homo sapiens TMEM266 in Comparative Toxicogenomics Database, through Pathway Commons

TMEM266 is affected by Aflatoxin B2 alpha [PMID 30157460]; FR900359 [PMID 37730182]; Lasiocarpine [PMID 32234424]; N(alpha)-methyl-L-tryptophan [PMID 31054353]; O-methyleugenol [PMID 32234424]; aflatoxin B1 [PMID 22100608]; benzo[a]pyrene [PMID 20064835, 22316170, 27901495, 32234424]; benzo[e]pyrene [PMID 30157460]; cisplatin [PMID 27392435]; dimethyl sulfoxide [PMID 24834073]; fulvestrant [PMID 31601247]; lead(0) [PMID 28903495]; methapyrilene [PMID 30157460]; nickel atom [PMID 24768652]; propanal [PMID 26079696]; valproic acid [PMID 29154799].